3-oxo-(13Z,16Z,19Z,22Z,25Z)-octacosapentaenoyl-CoA (cpd40396) in ModelSEED biochemistry

formula C49H74N7O18P3S, charge -4; SMILES CC/C=C\C/C=C\C/C=C\C/C=C\C/C=C\CCCCCCCCCC(=O)CC(=O)SCCNC(=O)CCNC(=O)[C@H](O)C(C)(C)COP(=O)([O-])OP(=O)([O-])OC[C@H]1O[C@@H](n2cnc3c(N)ncnc32)[C@H](O)[C@@H]1OP(=O)([O-])[O-]; InChIKey KBXFXYVDMGJPST-BNZYNTMKSA-J

Synonyms: (13Z,16Z,19Z,22Z,25Z)-3-ketooctacosapentaenoyl-CoA(4-); (13Z,16Z,19Z,22Z,25Z)-3-ketooctacosapentaenoyl-coenzyme A(4-); (13Z,16Z,19Z,22Z,25Z)-3-oxooctacosapentaenoyl-coenzyme A(4-); 13cis,16cis,19cis,22cis,25cis-3-oxooctacosapentaenoyl-CoA(4-); 3'-phosphonatoadenosine 5'-{3-[(3R)-4-({3-[(2-{[(13Z,16Z,19Z,22Z,21Z)-3-oxooctacosa-13,16,19,22,25-pentaenoyl]sulfanyl}ethyl)amino]-3-oxopropyl}amino)-3-hydroxy-2,2-dimethyl-4-oxobutyl] diphosphate}; 3-keto-C28:5(omega-3)-CoA(4-); 3-oxo-C28:5(omega-3)-CoA(4-); 3-oxo-C28:5(omega-3)-coenzyme A(4-)

ChEBI 74230

Formed in:
- H+ + Malonyl-CoA + (11Z,14Z,17Z,20Z,23Z)-hexacosapentaenoyl-CoA <=> CoA + CO2 + 3-oxo-(13Z,16Z,19Z,22Z,25Z)-octacosapentaenoyl-CoA (rxn50549)
Consumed in:
- NADPH + H+ + 3-oxo-(13Z,16Z,19Z,22Z,25Z)-octacosapentaenoyl-CoA <=> NADP + (3R)-hydroxy-(13Z,16Z,19Z,22Z,25Z)-octacosapentaenoyl-CoA (rxn50994)